Target: UBE2N+UBE2V1
Organism: Homo sapiens
Identifier: complex of P61088_Q13404

Regulation collected from pathway and interaction resources:
- Binding partners, no direction known: TRAF6 [SPIKE; PMID 19775907]

Intercellular roles and location: intracellular